MNXR135982: Phosphatidylserine decarboxylase (n-C14:1)

Reaction: CO2 + phosphatidylethanolamine ditetradec-7-enoyl = phosphatidylserine ditetradec-7-enoyl
Not balanced or not checked.
Compounds:
- CO2 (MNXM13; chebi:16526), CO2, charge 0, SMILES O=C=O
- phosphatidylethanolamine ditetradec-7-enoyl (MNXM146608; seedM:cpd15530)
- phosphatidylserine ditetradec-7-enoyl (MNXM92580; seedM:cpd15554)
EC numbers: 4.1.1.65 (phosphatidylserine decarboxylase)

The same reaction in each source database:
- ModelSEED rxn09199 (Phosphatidylserine decarboxylase (n-C14:1); PSD141): 2 H+ + phosphatidylserine ditetradec-7-enoyl = CO2 + phosphatidylethanolamine ditetradec-7-enoyl
